A KEGG ortholog group

## Pathways
- Two-component system (map02020)

## Functional classification
- KEGG Orthology (KO) > Brite Hierarchies > Protein families: signaling and cellular processes > Two-component system
- Two-component system > OmpR family > VicK-VicR (cell wall metabolism)

This ortholog is two-component system, OmpR family, response regulator VicR.
KEGG ortholog K07668
Symbol: vicR

## Genes in model organisms
- Bacillus subtilis subsp. subtilis 168: walR

## Cross-references
- COG: COG0745
- GO: 0000156

## References
- Dubrac S et al. New insights into the WalK/WalR (YycG/YycF) essential signal transduction pathway reveal a major role in controlling cell wall metabolism and biofilm formation in Staphylococcus aureus. J Bacteriol 189:8257-69 (2007) doi:10.1128/JB.00645-07
